MNXR111253: 4,4'-diaponeurosporenoate glucosyltransferase

Reaction: 4,4'-diaponeurosporenoate (MNXM3175) = Glycosyl-4,4'-diaponeurosporenoate (MNXM3282)
Not balanced or not checked.
Compounds:
- 4,4'-diaponeurosporenoate (MNXM3175; chebi:79064), C30H39O2, charge -1, SMILES CC(C)=CCC/C(C)=C/C=C/C(C)=C/C=C/C=C(C)/C=C/C=C(C)/C=C/C=C(\C)C(=O)[O-]
- Glycosyl-4,4'-diaponeurosporenoate (MNXM3282; chebi:80353), C36H50O7, charge 0, SMILES CC(C)=CCC/C(C)=C/C=C/C(C)=C/C=C/C=C(C)/C=C/C=C(C)/C=C/C=C(\C)C(=O)O[C@@H]1O[C@H](CO)[C@@H](O)[C@H](O)[C@H]1O
EC numbers: 2.4.1.-

The same reaction in each source database:
- KEGG R07655 (4,4'-diaponeurosporenoate glucosyltransferase): 4,4'-Diaponeurosporenic acid <=> Glucosyl-4,4'-diaponeurosporenoate
- ModelSEED rxn07470 (4,4'-diaponeurosporenoate glucosyltransferase; R07655): 4,4'-Diaponeurosporenic acid = Glycosyl-4,4'-diaponeurosporenoate
